# Solute carrier family 12 member 4 (gene SLC12A4, UniProt Q9UP95, HMDBP03029, locus 16q22.1); also called Electroneutral potassium-chloride cotransporter 1, Erythroid K-Cl cotransporter 1, hKCC1

Organism: Homo sapiens
Type: transporter
Location: Membrane; Multi-pass membrane protein
General function: Involved in transport
Specific function: Mediates electroneutral potassium-chloride cotransport when activated by cell swelling. May contribute to cell volume homeostasis in single cells. May be involved in the regulation of basolateral Cl(-) exit in NaCl absorbing epithelia. Isoform 4 has no transport activity
Domains: AA_permease (PF00324), KCl_Cotrans_1 (PF03522)

## Associated metabolites
Chloride ion; Bumetanide (PMID 16807348, 10793196)

## Gene Ontology
Component: integral to membrane; intrinsic to membrane; membrane part; membrane; cell part
Function: anion:cation symporter activity; anion transmembrane transporter activity; cation:chloride symporter activity; ion transmembrane transporter activity; substrate-specific transmembrane transporter activity; transmembrane transporter activity; transporter activity
Process: chloride transport; establishment of localization; sodium ion transport; monovalent inorganic cation transport; transmembrane transport; transport; inorganic anion transport; anion transport; cation transport; ion transport

## References
PMID 15489334, PMID 18669648, PMID 19690332, PMID 8663127, PMID 9516379, PMID 11551954, PMID 10564083